Organism: Rattus norvegicus
Source: miRTarBase
Content: experimentally tested microRNA to target interactions; genes are those of the organism named

Repressed targets with strong evidence (5):
- Creb1 (cAMP responsive element binding protein 1): Luciferase reporter assay, qRT-PCR, Western blotting; PMID 34004029
- Fshb (follicle stimulating hormone subunit beta): Luciferase reporter assay; PMID 28402262
- Hif1a (hypoxia inducible factor 1 subunit alpha): Luciferase reporter assay, qRT-PCR, Western blot (site AGGCAGUAAAUCUUCAUCAUGAU, AGGCAGUAAAUCUUCAGCCUCGU); PMID 27815672
- Rspo3 (R-spondin 3): Luciferase reporter assay, qRT-PCR, Western blotting; PMID 34004029
- Runx2 (RUNX family transcription factor 2): Luciferase reporter assay, qRT-PCR, Western blotting; PMID 34004029

microRNA: rno-miR-433-3p
